Participants:
- 1-hexadecanoyl-2-nonadioyl-sn-glycero-3-phosphocholine [1-palmitoyl-2-azelaoyl-sn-glycero-3-phosphocholine(1−)]: CHEBI:78207; formula C33H63NO10P, charge -1; SMILES CCCCCCCCCCCCCCCC(=O)OC[C@H](COP(=O)([O-])OCC[N+](C)(C)C)OC(=O)CCCCCCCC(=O)[O-]
- H2O [water]: CHEBI:15377; formula H2O, charge 0; SMILES O
- nonanedioate [azelaate(2−)]: CHEBI:78208; formula C9H14O4, charge -2; SMILES O=C([O-])CCCCCCCC(=O)[O-]
- 1-hexadecanoyl-sn-glycero-3-phosphocholine: CHEBI:72998; formula C24H50NO7P, charge 0; SMILES CCCCCCCCCCCCCCCC(=O)OC[C@@H](O)COP(=O)([O-])OCC[N+](C)(C)C
- H(+) [hydron]: CHEBI:15378; formula H, charge 1; SMILES [H+]
Reaction SMILES (left to right): CCCCCCCCCCCCCCCC(=O)OC[C@H](COP(=O)([O-])OCC[N+](C)(C)C)OC(=O)CCCCCCCC(=O)[O-].[H]O[H]>>O=C([O-])CCCCCCCC(=O)[O-].CCCCCCCCCCCCCCCC(=O)OC[C@@H](O)COP(=O)([O-])OCC[N+](C)(C)C.[H+]
Status: approved, chemically balanced.

Enzymes curated in Swiss-Prot (3 proteins, 3 organisms):
- Mus musculus (Mouse): Abhd3, Phospholipase ABHD3 (Q91ZH7; physiological direction left-to-right; experimental; PMID:21926997)
- Bos taurus (Bovine): ABHD3, Phospholipase ABHD3 (Q0VC00; physiological direction left-to-right; by similarity)
- Homo sapiens (Human): ABHD3, Phospholipase ABHD3 (Q8WU67; physiological direction left-to-right; by similarity)

Literature: PMID:21926997, PMID:8360169

These participants make up RHEA:41388: 1-hexadecanoyl-2-nonadioyl-sn-glycero-3-phosphocholine + H2O = nonanedioate + 1-hexadecanoyl-sn-glycero-3-phosphocholine + H(+)
